Curated chemical-gene interactions, Comparative Toxicogenomics Database
Organism: Homo sapiens

The compound results in increased expression of mRNA:
- CYP1A1, CYP1A2 (PMID 12107646)

Interactions in context:
- the compound binds to and results in increased activity of AHR protein (PMID 28186253)

Compound: 7-nitrobenzanthracene (MeSH C038954)
